Reaction: adenosine 3',5'-bisphosphate + 6-Sulfo-Gal-beta1->4GlcNAc(6-sulfo)beta1-3Gal(6-sulfo)beta1-4GlcNAc(6-sulfo) = 3'-phosphoadenylyl sulfate + Gal-beta1->4GlcNAc(6-sulfate)-beta1->3Gal(6-sulfate)-beta1->4GlcNAc 6-sulfate
Not balanced or not checked.
Compounds:
- adenosine 3',5'-bisphosphate (MNXM1103458; chebi:58343), C10H11N5O10P2, charge -4, SMILES NC1=NC=NC2=C1N=CN2[C@@H]1O[C@H](COP(=O)([O-])[O-])[C@@H](OP(=O)([O-])[O-])[C@H]1O
- 6-Sulfo-Gal-beta1->4GlcNAc(6-sulfo)beta1-3Gal(6-sulfo)beta1-4GlcNAc(6-sulfo) (MNXM166648; sabiorkM:29407)
- 3'-phosphoadenylyl sulfate (MNXM1104555; chebi:58339), C10H11N5O13P2S, charge -4, SMILES NC1=NC=NC2=C1N=CN2[C@@H]1O[C@H](COP(=O)([O-])OS(=O)(=O)[O-])[C@@H](OP(=O)([O-])[O-])[C@H]1O
- Gal-beta1->4GlcNAc(6-sulfate)-beta1->3Gal(6-sulfate)-beta1->4GlcNAc 6-sulfate (MNXM167769; sabiorkM:29408)

The same reaction in each source database:
- SABIO-RK: 3'-Phosphoadenylyl sulfate + Gal-beta1->4GlcNAc(6-sulfate)-beta1->3Gal(6-sulfate)-beta1->4GlcNAc 6-sulfate = Adenosine 3',5'-bisphosphate + 6-Sulfo-Gal-beta1->4GlcNAc(6-sulfo)beta1-3Gal(6-sulfo)beta1-4GlcNAc(6-sulfo)

Names: keratan sulfotransferase
EC numbers: 2.8.2.21 (keratan sulfotransferase)
Source identifiers: SABIO-RK 13792
MetaNetX MNXR132337
